Localization of the PINCH-ILK-PARVIN complex to focal adhesions

Organism: Homo sapiens
Source: Reactome R-HSA-446343

Parent pathway: Cell-extracellular matrix interactions

The interactions among ILK, PINCH, and parvins are necessary but not sufficient for localization of ILK to cell-ECM adhesions (Zhang et al., 2002). Additional proteins that interact with PINCH-ILK-parvin complex components likely participate in mediating its localization (reviewed in Wu, 2004).
Evidence (PubMed): 12432066, 15246679

Steps (the source gives no order):

Step 1. PARVA associates with Paxillin
The focal adhesion protein alpha-parvin, interacts with paxillin, through the C-terminal CH-containing fragment of the alpha-parvin and paxillin LD motif (Wang et al., 2008; Lorenz et al., 2008). This interaction likely contributes to the localization of the PINCH-ILK-parvin complexes to focal adhesions.
Reaction: PXN [plasma membrane] + PARVA [cytosol] => PARVA:Paxillin [plasma membrane]
Where:
  PARVA:Paxillin = complex of PXN, PARVA
Evidence (PubMed): 18940607, 18508764

Step 2. ILK interacts with beta-1 integrin
ILK interacts with the cytoplasmic domain of beta1-integrin (Hannigan et al., 1996).
Reaction: ITGB1 [plasma membrane] + ILK [cytosol] => ILK:Integrin beta-1 [plasma membrane]
Where:
  ILK:Integrin beta-1 = complex of ITGB1, ILK
Evidence (PubMed): 8538749

Members (4): ILK, ITGB1, PARVA, PXN